Ligand: Orm1
Organism: Mus musculus
Protein name: Alpha-1-acid glycoprotein 1

Receptors in cell-cell communication lists:
1. Ccr5 (C-C chemokine receptor type 5): listed by Baccin 2020, Cain 2020, ConnectomeDB2025, OmniPath ligrecextra; inferred from the human pair; secreted ligand; curators' verdict: incorrect; PMID 11336643